Curated chemical-gene interactions, Comparative Toxicogenomics Database
Organism: Mus musculus

The compound results in increased expression of protein:
- Aqp9, Cdkn1b, Cebpa, Cebpb, Cebpe (PMID 18344322)
- Atf6, Pdia3, Usp5 (PMID 19208803)

The compound results in increased expression of mRNA:
- Aqp9, Rarb (PMID 18344322)

The compound results in decreased expression of protein:
- Cdk2, Myc (PMID 18344322)

The compound results in decreased expression of mRNA:
- Myc (PMID 18344322)

Interactions in context:
- indirubin-3'-monoxime promotes the reaction [the compound results in increased expression of AQP9 mRNA] (PMID 18344322)
- indirubin-3'-monoxime promotes the reaction [the compound results in increased expression of AQP9 protein] (PMID 18344322)
- [indirubin co-treated with tanshinone] promotes the reaction [the compound results in increased expression of AQP9 protein] (PMID 18344322)
- indirubin promotes the reaction [the compound results in increased expression of AQP9 mRNA] (PMID 18344322)
- indirubin promotes the reaction [the compound results in increased expression of AQP9 protein] (PMID 18344322)
- tanshinone promotes the reaction [the compound results in increased expression of AQP9 mRNA] (PMID 18344322)
- tanshinone promotes the reaction [the compound results in increased expression of AQP9 protein] (PMID 18344322)
- [[the compound co-treated with indirubin] results in increased expression of AQP9 protein] which results in increased uptake of the compound (PMID 18344322)
- [the compound co-treated with tanshinone co-treated with indirubin] results in increased expression of AQP9 protein (PMID 18344322)
- [[the compound co-treated with tanshinone co-treated with indirubin] results in increased expression of AQP9 protein] which results in increased uptake of the compound (PMID 18344322)
- [[the compound co-treated with tanshinone] results in increased expression of AQP9 protein] which results in increased uptake of the compound (PMID 18344322)
- [tanshinone co-treated with indirubin] promotes the reaction [the compound results in decreased expression of CDK2 protein] (PMID 18344322)
- [tanshinone co-treated with the compound] promotes the reaction [indirubin results in decreased expression of CDK2 protein] (PMID 18344322)
- indirubin promotes the reaction [tanshinone promotes the reaction [the compound results in increased expression of CDKN1B protein]] (PMID 18344322)
- indirubin promotes the reaction [the compound results in increased expression of CDKN1B protein] (PMID 18344322)
- tanshinone promotes the reaction [indirubin promotes the reaction [the compound results in increased expression of CDKN1B protein]] (PMID 18344322)
- tanshinone promotes the reaction [the compound results in increased expression of CDKN1B protein] (PMID 18344322)
- the compound promotes the reaction [indirubin promotes the reaction [tanshinone results in increased expression of CDKN1B protein]] (PMID 18344322)
- [indirubin co-treated with tanshinone] promotes the reaction [the compound results in increased expression of CEBPA protein] (PMID 18344322)
- [indirubin co-treated with the compound] promotes the reaction [tanshinone results in increased expression of CEBPA protein] (PMID 18344322)
- [indirubin co-treated with tanshinone] promotes the reaction [the compound results in increased expression of CEBPB protein] (PMID 18344322)
- [indirubin co-treated with the compound] promotes the reaction [tanshinone results in increased expression of CEBPB protein] (PMID 18344322)
- [indirubin co-treated with tanshinone] promotes the reaction [the compound results in increased expression of CEBPE protein] (PMID 18344322)
- [indirubin co-treated with the compound] promotes the reaction [tanshinone results in increased expression of CEBPE protein] (PMID 18344322)
- [tanshinone co-treated with the compound] promotes the reaction [indirubin results in decreased phosphorylation of H1F2 protein] (PMID 18344322)
- the compound promotes the reaction [indirubin results in decreased phosphorylation of H1F2 protein] (PMID 18344322)
- indirubin promotes the reaction [[the compound co-treated with tanshinone] inhibits the reaction [RARB protein binds to HDAC1 protein]] (PMID 18344322)
- [the compound co-treated with tanshinone] inhibits the reaction [RARB protein binds to HDAC1 protein] (PMID 18344322)
- the compound promotes the reaction [[tanshinone co-treated with indirubin] inhibits the reaction [RARB protein binds to HDAC1 protein]] (PMID 18344322)
- [indirubin co-treated with tanshinone] promotes the reaction [the compound results in decreased expression of MYC mRNA] (PMID 18344322)
- [indirubin co-treated with tanshinone] promotes the reaction [the compound results in decreased expression of MYC protein] (PMID 18344322)
- [indirubin co-treated with the compound] promotes the reaction [tanshinone results in decreased expression of MYC mRNA] (PMID 18344322)
- [indirubin co-treated with the compound] promotes the reaction [tanshinone results in decreased expression of MYC protein] (PMID 18344322)
- [the compound co-treated with indirubin co-treated with tanshinone] results in increased ubiquitination of and results in increased degradation of PRAM1 protein (PMID 18344322)
- the compound results in increased ubiquitination of and results in increased degradation of PRAM1 protein (PMID 18344322)
- [indirubin co-treated with tanshinone] promotes the reaction [the compound results in increased expression of RARB mRNA] (PMID 18344322)
- [indirubin co-treated with the compound] promotes the reaction [tanshinone results in increased expression of RARB mRNA] (PMID 18344322)
- [indirubin co-treated with tanshinone co-treated with the compound] results in increased expression of RB1 protein (PMID 18344322)
- [indirubin co-treated with tanshinone co-treated with the compound] results in increased phosphorylation of RB1 protein (PMID 18344322)
- [tanshinone co-treated with the compound] results in increased expression of RB1 protein (PMID 18344322)

Compound: tetraarsenic tetrasulfide (MeSH C534735)
